Cadmium Chloride (part 5 of 32)
Mus musculus, Comparative Toxicogenomics Database, MeSH D019256

- [Cadmium Chloride results in increased abundance of Cadmium] which results in increased expression of CASTOR2 mRNA (PMID 37236586)
- Acetylcysteine inhibits the reaction [Cadmium Chloride results in decreased activity of CAT protein] (PMID 24299490)
- arjunolic acid inhibits the reaction [Cadmium Chloride results in decreased activity of CAT protein] (PMID 21420465)
- Ascorbic Acid inhibits the reaction [Cadmium Chloride results in decreased activity of CAT protein] (PMID 18548748)
- [Cadmium Chloride co-treated with Potassium Dichromate] results in increased activity of CAT protein (PMID 25409916)
- [Cadmium Chloride co-treated with Potassium Dichromate] results in increased expression of CAT mRNA (PMID 25409916)
- [Cadmium Chloride results in increased abundance of Cadmium] which results in decreased activity of CAT protein (PMID 31876186, 32735850)
- Carnosine inhibits the reaction [Cadmium Chloride results in decreased activity of CAT protein] (PMID 19748544)
- CAT inhibits the reaction [Cadmium Chloride results in increased expression of FOS mRNA] (PMID 11353138)
- CAT inhibits the reaction [Cadmium Chloride results in increased expression of JUN mRNA] (PMID 11353138)
- CAT inhibits the reaction [Cadmium Chloride results in increased expression of MYC mRNA] (PMID 11353138)
- Curcumin inhibits the reaction [[Cadmium Chloride results in increased abundance of Cadmium] which results in decreased activity of CAT protein] (PMID 31876186, 32735850)
- diphenyldiselenide inhibits the reaction [Cadmium Chloride results in decreased activity of CAT protein] (PMID 17822862)
- [gamma-oryzanol co-treated with Cadmium Chloride] results in increased activity of CAT protein (PMID 23395783)
- Pioglitazone inhibits the reaction [[Cadmium Chloride results in increased abundance of Cadmium] which results in decreased activity of CAT protein] (PMID 32735850)
- Plant Preparations inhibits the reaction [Cadmium Chloride results in decreased activity of CAT protein] (PMID 17262218)
- Taurine inhibits the reaction [Cadmium Chloride results in decreased activity of CAT protein] (PMID 18548748, 18561905)
- Vitamin E inhibits the reaction [Cadmium Chloride results in decreased activity of CAT protein] (PMID 17262218)
- [Cadmium Chloride results in increased abundance of Cadmium] which results in increased expression of CATSPERD mRNA (PMID 28111341)
- [Cadmium Chloride results in increased abundance of Cadmium] which results in decreased expression of CATSPERG1 mRNA (PMID 37325564)
- [Cadmium Chloride results in increased abundance of Cadmium] which results in increased expression of CAV1 mRNA (PMID 37236586)
- [Cadmium Chloride results in increased abundance of Cadmium] which results in increased expression of CBARP mRNA (PMID 28111341)
- [Cadmium Chloride results in increased abundance of Cadmium] which affects the expression of CBFA2T2 mRNA (PMID 28111341)
- [Cadmium Chloride results in increased abundance of Cadmium] which results in increased expression of CBFA2T3 mRNA (PMID 37236586)
- [Cadmium Chloride results in increased abundance of Cadmium] which results in decreased expression of CBFB mRNA (PMID 37236586)
- [Cadmium Chloride results in increased abundance of Cadmium] which results in decreased expression of CBL mRNA (PMID 37236586)
- [Cadmium Chloride results in increased abundance of Cadmium] which results in decreased expression of CBLL1 mRNA (PMID 37236586)
- [Cadmium Chloride results in increased abundance of Cadmium] which results in decreased expression of CBR1 mRNA (PMID 37236586)
- [Cadmium Chloride results in increased abundance of Cadmium] which results in increased expression of CBR4 mRNA (PMID 37236586)
- [Cadmium Chloride results in increased abundance of Cadmium] which results in decreased expression of CBS mRNA (PMID 37236586)
- [Cadmium Chloride results in increased abundance of Cadmium] which results in decreased expression of CBX3 mRNA (PMID 37236586)
- [Cadmium Chloride results in increased abundance of Cadmium] which results in increased expression of CBX5 mRNA (PMID 37236586)
- [Cadmium Chloride results in increased abundance of Cadmium] which results in decreased expression of CBX7 mRNA (PMID 37325564)
- [Cadmium Chloride results in increased abundance of Cadmium] which results in increased expression of CBX8 mRNA (PMID 37236586)
- [Cadmium Chloride results in increased abundance of Cadmium] which results in increased expression of CCDC116 mRNA (PMID 28111341)
- [Cadmium Chloride results in increased abundance of Cadmium] which results in decreased expression of CCDC12 mRNA (PMID 37236586)
- [Cadmium Chloride results in increased abundance of Cadmium] which results in decreased expression of CCDC130 mRNA (PMID 37325564)
- [Cadmium Chloride results in increased abundance of Cadmium] which results in decreased expression of CCDC141 mRNA (PMID 37236586)
- [Cadmium Chloride results in increased abundance of Cadmium] which results in decreased expression of CCDC15 mRNA (PMID 37236586)
- [Cadmium Chloride results in increased abundance of Cadmium] which results in decreased expression of CCDC157 mRNA (PMID 37236586)
- [Cadmium Chloride results in increased abundance of Cadmium] which results in decreased expression of CCDC169 mRNA (PMID 37236586)
- [Cadmium Chloride results in increased abundance of Cadmium] which results in decreased expression of CCDC184 mRNA (PMID 37325564)
- [Cadmium Chloride results in increased abundance of Cadmium] which results in decreased expression of CCDC186 mRNA (PMID 37236586)
- [Cadmium Chloride results in increased abundance of Cadmium] which results in decreased expression of CCDC28A mRNA (PMID 37325564)
- [Cadmium Chloride results in increased abundance of Cadmium] which results in decreased expression of CCDC32 mRNA (PMID 37236586)
- [Cadmium Chloride results in increased abundance of Cadmium] which results in decreased expression of CCDC43 mRNA (PMID 37236586)
- [Cadmium Chloride results in increased abundance of Cadmium] which results in decreased expression of CCDC62 mRNA (PMID 37236586)
- [Cadmium Chloride results in increased abundance of Cadmium] which results in increased expression of CCDC77 mRNA (PMID 37236586)
- [Cadmium Chloride results in increased abundance of Cadmium] which results in decreased expression of CCDC82 mRNA (PMID 37236586)
- [Cadmium Chloride results in increased abundance of Cadmium] which results in decreased expression of CCDC86 mRNA (PMID 37236586)
- [Cadmium Chloride results in increased abundance of Cadmium] which results in decreased expression of CCDC88B mRNA (PMID 37325564)
- [Cadmium Chloride results in increased abundance of Cadmium] which results in decreased expression of CCDC9 mRNA (PMID 37325564)
- [Cadmium Chloride results in increased abundance of Cadmium] which results in increased expression of CCDC90B mRNA (PMID 37236586)
- [Cadmium Chloride results in increased abundance of Cadmium] which results in decreased expression of CCDC9B mRNA (PMID 37236586)
- [Cadmium Chloride results in increased abundance of Cadmium] which results in increased expression of CCER1 mRNA (PMID 28111341)
- [Cadmium Chloride results in increased abundance of Cadmium] which results in increased expression of CCL2 protein (PMID 33359024)
- [MT1 gene mutant form results in increased susceptibility to Cadmium Chloride] which affects the expression of CCL2 mRNA (PMID 23921151)
- [MT1 gene mutant form results in increased susceptibility to Cadmium Chloride] which results in increased expression of CCL2 mRNA (PMID 23921151)
- [MT2 gene mutant form results in increased susceptibility to Cadmium Chloride] which affects the expression of CCL2 mRNA (PMID 23921151)
- [MT2 gene mutant form results in increased susceptibility to Cadmium Chloride] which results in increased expression of CCL2 mRNA (PMID 23921151)
- [Tetradecanoylphorbol Acetate co-treated with [Cadmium Chloride results in increased abundance of Cadmium]] affects the expression of CCL2 mRNA (PMID 31904401)
- [Cadmium Chloride results in increased abundance of Cadmium] which results in increased expression of CCL21A mRNA (PMID 28111341)
- [Cadmium Chloride results in increased abundance of Cadmium] which results in increased expression of CCL21B mRNA (PMID 28111341)
- [Cadmium Chloride results in increased abundance of Cadmium] which results in decreased expression of CCL21D mRNA (PMID 28111341)
- [Cadmium Chloride results in increased abundance of Cadmium] which results in decreased expression of CCL21E mRNA (PMID 28111341)
- [Cadmium Chloride results in increased abundance of Cadmium] which results in decreased expression of CCL21F mRNA (PMID 28111341)
- [Cadmium Chloride results in increased abundance of Cadmium] which results in increased expression of CCL27A mRNA (PMID 37236586)
- [Tetradecanoylphorbol Acetate co-treated with [Cadmium Chloride results in increased abundance of Cadmium]] affects the expression of CCL5 mRNA (PMID 31904401)
- [[Cadmium Chloride results in increased abundance of Cadmium] which co-treated with Dietary Fats] results in increased expression of CCN2 mRNA (PMID 30912652)
- MT3 affects the reaction [Cadmium Chloride affects the expression of CCN2 mRNA] (PMID 20371981)
- [Tetradecanoylphorbol Acetate co-treated with [Cadmium Chloride results in increased abundance of Cadmium]] affects the expression of CCN2 mRNA (PMID 31904401)
- Verteporfin inhibits the reaction [[XMU-MP-1 co-treated with Cadmium Chloride] results in increased expression of CCN2 mRNA] (PMID 35027733)
- [XMU-MP-1 co-treated with Cadmium Chloride] results in increased expression of CCN2 mRNA (PMID 35027733)
- [Cadmium Chloride results in increased abundance of Cadmium] which results in increased expression of CCN3 mRNA (PMID 37325564)
- [Cadmium Chloride results in increased abundance of Cadmium] which results in decreased expression of CCNB1 mRNA (PMID 35134237)
- [Methylnitronitrosoguanidine co-treated with Cadmium Chloride] results in increased expression of CCNB1 mRNA (PMID 12135628)
- Acetylcysteine inhibits the reaction [Cadmium Chloride results in increased expression of CCND1 mRNA] (PMID 23948867)
- Acetylcysteine inhibits the reaction [Cadmium Chloride results in increased expression of CCND1 protein] (PMID 23948867)
- [Cadmium Chloride results in increased abundance of Cadmium] which results in decreased expression of CCND1 mRNA (PMID 35134237)
- [Cadmium Chloride results in increased abundance of Cadmium] which results in increased expression of CCND1 mRNA (PMID 37236586)
- Gefitinib inhibits the reaction [Cadmium Chloride results in increased expression of CCND1 mRNA] (PMID 23948867)
- Gefitinib inhibits the reaction [Cadmium Chloride results in increased expression of CCND1 protein] (PMID 23948867)
- [Methylnitronitrosoguanidine co-treated with Cadmium Chloride] results in increased expression of CCND1 protein (PMID 12135628)
- PML gene mutant form inhibits the reaction [Cadmium Chloride results in increased expression of CCND1 protein] (PMID 12167712)
- PML protein affects the reaction [Cadmium Chloride affects the localization of CCND1 mRNA] (PMID 12167712)
- [Cadmium Chloride results in increased abundance of Cadmium] which results in decreased expression of CCND3 mRNA (PMID 37236586, 37325564)
- [Cadmium Chloride results in increased abundance of Cadmium] which results in decreased expression of CCNE2 mRNA (PMID 28111341)
- [Cadmium Chloride results in increased abundance of Cadmium] which results in increased expression of CCNF mRNA (PMID 37325564)
- zinc chloride affects the reaction [Cadmium Chloride results in increased expression of CCNG1 mRNA] (PMID 16842966)
- [Cadmium Chloride results in increased abundance of Cadmium] which results in decreased expression of CCNG2 mRNA (PMID 37236586)
- [Cadmium Chloride results in increased abundance of Cadmium] which results in decreased expression of CCNJ mRNA (PMID 37236586)
- [Cadmium Chloride results in increased abundance of Cadmium] which results in decreased expression of CCNL1 mRNA (PMID 37236586)
- [Cadmium Chloride results in increased abundance of Cadmium] which results in increased expression of CCNL2 mRNA (PMID 37236586)
- [Cadmium Chloride results in increased abundance of Cadmium] which results in increased expression of CCPG1 mRNA (PMID 37236586)
- NFE2L2 inhibits the reaction [Cadmium Chloride results in increased expression of CCR1 mRNA] (PMID 39938575)
- [Cadmium Chloride results in increased abundance of Cadmium] which results in increased expression of CCR2 mRNA (PMID 36200916)
- [Cadmium Chloride results in increased abundance of Cadmium] which results in increased expression of CCR5 mRNA (PMID 36200916)
- [Cadmium Chloride results in increased abundance of Cadmium] which results in increased expression of CCS mRNA (PMID 37236586)
- [Methylnitronitrosoguanidine co-treated with Cadmium Chloride] results in increased expression of CCT2 mRNA (PMID 19840844)
- [Cadmium Chloride results in increased abundance of Cadmium] which results in increased expression of CCZ1 mRNA (PMID 37325564)
- [Cadmium Chloride results in increased abundance of Cadmium] which results in increased expression of CD109 mRNA (PMID 37325564)
- [Cadmium Chloride results in increased abundance of Cadmium] which results in decreased expression of CD163 mRNA (PMID 37236586)
- [Cadmium Chloride results in increased abundance of Cadmium] which results in increased expression of CD164 mRNA (PMID 37325564)
- [Cadmium Chloride results in increased abundance of Cadmium] which results in increased expression of CD207 mRNA (PMID 37236586)
- [Cadmium Chloride results in increased abundance of Cadmium] which results in increased expression of CD247 mRNA (PMID 37236586)
- [Cadmium Chloride results in increased abundance of Cadmium] which results in increased expression of CD274 mRNA (PMID 37236586)
- [Cadmium Chloride results in increased abundance of Cadmium] which results in decreased expression of CD2AP mRNA (PMID 37236586)
- [Cadmium Chloride results in increased abundance of Cadmium] which results in increased expression of CD2AP mRNA (PMID 37325564)
- [Cadmium Chloride results in increased abundance of Cadmium] which results in increased expression of CD300A mRNA (PMID 37236586)
- [Cadmium Chloride results in increased abundance of Cadmium] which results in increased expression of CD300C2 mRNA (PMID 37236586)
- [Cadmium Chloride results in increased abundance of Cadmium] which results in increased expression of CD300LB mRNA (PMID 37236586)
- [Cadmium Chloride results in increased abundance of Cadmium] which results in decreased expression of CD302 mRNA (PMID 37236586)
- [Tetradecanoylphorbol Acetate co-treated with [Cadmium Chloride results in increased abundance of Cadmium]] affects the expression of CD302 mRNA (PMID 31904401)
- [Cadmium Chloride co-treated with methylmercuric chloride] results in increased expression of CD36 mRNA (PMID 27814245)
- [Cadmium Chloride results in increased abundance of Cadmium] which results in decreased expression of CD36 mRNA (PMID 33259630)
- [Cadmium Chloride results in increased abundance of Cadmium] which results in increased expression of CD36 mRNA (PMID 38382403)
- [Cadmium Chloride results in increased abundance of Cadmium] which results in increased expression of CD38 mRNA (PMID 36200916)
- [Cadmium Chloride results in increased abundance of Cadmium] which results in increased expression of CD44 mRNA (PMID 37236586)
- [Cadmium Chloride results in increased abundance of Cadmium] which results in decreased expression of CD53 mRNA (PMID 37236586)
- [Cadmium Chloride results in increased abundance of Cadmium] which results in increased expression of CD5L mRNA (PMID 37236586)
- [Cadmium Chloride results in increased abundance of Cadmium] which results in increased expression of CD68 mRNA (PMID 37236586)
- [NFE2L2 protein affects the susceptibility to [Cadmium Chloride results in increased abundance of Cadmium]] which results in increased expression of CD68 mRNA (PMID 33398418)
- [Cadmium Chloride results in increased abundance of Cadmium] which results in increased expression of CD74 mRNA (PMID 37236586)
- [Cadmium Chloride results in increased abundance of Cadmium] which results in decreased expression of CD83 mRNA (PMID 37236586)
- [Cadmium Chloride results in increased abundance of Cadmium] which results in increased expression of CD84 mRNA (PMID 37236586)
- [Cadmium Chloride results in increased abundance of Cadmium] which results in increased expression of CD86 mRNA (PMID 37236586)
- [Cadmium Chloride results in increased abundance of Cadmium] which results in decreased expression of CD9 mRNA (PMID 37236586)
- [Methylnitronitrosoguanidine co-treated with Cadmium Chloride] results in increased expression of CD9 mRNA (PMID 19840844)
- [Cadmium Chloride results in increased abundance of Cadmium] which results in decreased expression of CDAN1 mRNA (PMID 37325564)
- [Cadmium Chloride results in increased abundance of Cadmium] which results in increased expression of CDC14B mRNA (PMID 37236586)
- [Cadmium Chloride results in increased abundance of Cadmium] which results in decreased expression of CDC16 mRNA (PMID 37236586)
- [Cadmium Chloride results in increased abundance of Cadmium] which results in decreased expression of CDC25B mRNA (PMID 37325564)
- [Cadmium Chloride results in increased abundance of Cadmium] which results in increased expression of CDC27 mRNA (PMID 28111341)
- [Cadmium Chloride results in increased abundance of Cadmium] which affects the expression of CDC34 mRNA (PMID 37236586)
- [Cadmium Chloride results in increased abundance of Cadmium] which results in increased expression of CDC37 mRNA (PMID 37236586)
- [Cadmium Chloride results in increased abundance of Cadmium] which results in increased expression of CDC37L1 mRNA (PMID 28111341)
- [Cadmium Chloride results in increased abundance of Cadmium] which results in increased activity of and affects the localization of CDC42 protein (PMID 29939372)
- [Cadmium Chloride results in increased abundance of Cadmium] which results in decreased expression of CDC42BPG mRNA (PMID 37325564)
- [Cadmium Chloride results in increased abundance of Cadmium] which results in increased expression of CDC42EP4 mRNA (PMID 37236586)
- [Cadmium Chloride results in increased abundance of Cadmium] which results in decreased expression of CDC42SE2 mRNA (PMID 37236586)
- [Cadmium Chloride results in increased abundance of Cadmium] which results in decreased expression of CDH1 mRNA (PMID 37236586)
- [Cadmium Chloride results in increased abundance of Cadmium] which affects the expression of CDH2 protein (PMID 28119612)
- Polydeoxyribonucleotides affects the reaction [[Cadmium Chloride results in increased abundance of Cadmium] which affects the expression of CDH2 protein] (PMID 28119612)
- [Cadmium Chloride results in increased abundance of Cadmium] which results in increased expression of CDH22 mRNA (PMID 37325564)
- [Cadmium Chloride results in increased abundance of Cadmium] which results in decreased expression of CDH24 mRNA (PMID 37325564)
- [Cadmium Chloride results in increased abundance of Cadmium] which results in increased expression of CDHR5 mRNA (PMID 37236586)
- [Cadmium Chloride results in increased abundance of Cadmium] which results in increased expression of CDIN1 mRNA (PMID 37236586)
- [Cadmium Chloride results in increased abundance of Cadmium] which results in decreased expression of CDK11B mRNA (PMID 37236586)
- [Cadmium Chloride results in increased abundance of Cadmium] which results in decreased expression of CDK13 mRNA (PMID 28111341)
- [Cadmium Chloride results in increased abundance of Cadmium] which results in decreased expression of CDK18 mRNA (PMID 37236586)
- [Cadmium Chloride results in increased abundance of Cadmium] which results in decreased expression of CDK2AP2 mRNA (PMID 37325564)
- [Methylnitronitrosoguanidine co-treated with Cadmium Chloride] results in increased expression of CDK4 protein (PMID 12135628)
- [Cadmium Chloride results in increased abundance of Cadmium] which results in increased expression of CDK5 mRNA (PMID 37236586)
- [Cadmium Chloride results in increased abundance of Cadmium] which results in increased expression of CDK6 mRNA (PMID 37236586)
- [Cadmium Chloride results in increased abundance of Cadmium] which results in decreased expression of CDKAL1 mRNA (PMID 37236586)
- [Cadmium Chloride results in increased abundance of Cadmium] which results in increased expression of CDKL2 mRNA (PMID 28111341)
- [Cadmium Chloride results in increased abundance of Cadmium] which results in decreased expression of CDKN1A mRNA (PMID 37236586)
- [Cadmium Chloride results in increased abundance of Cadmium] which results in increased expression of CDKN1A mRNA (PMID 31614173, 35134237)
- Cadmium Chloride inhibits the reaction [Methylnitronitrosoguanidine results in increased expression of CDKN1B protein] (PMID 11516527, 12135628)
- Cadmium Chloride promotes the reaction [Methylnitronitrosoguanidine results in decreased expression of CDKN1B mRNA] (PMID 12135628)
- [Cadmium Chloride results in increased abundance of Cadmium] which results in decreased expression of CDKN1B mRNA (PMID 37236586)
- [Cadmium Chloride results in increased abundance of Cadmium] which results in increased expression of CDKN1C mRNA (PMID 28111341, 35770551, 36200916)
- [Cadmium Chloride results in increased abundance of Cadmium] which results in decreased expression of CDKN2AIP mRNA (PMID 37236586)
- [Cadmium Chloride results in increased abundance of Cadmium] which results in decreased expression of CDKN2C mRNA (PMID 37236586)
- [Cadmium Chloride results in increased abundance of Cadmium] which results in decreased expression of CDKN2D mRNA (PMID 37325564)
- [Cadmium Chloride results in increased abundance of Cadmium] which results in decreased expression of CDO1 mRNA (PMID 37236586)
- [Cadmium Chloride results in increased abundance of Cadmium] which results in increased expression of CDO1 mRNA (PMID 37325564)
- [Cadmium Chloride results in increased abundance of Cadmium] which results in increased expression of CDR1 mRNA (PMID 28111341)
- [Cadmium Chloride results in increased abundance of Cadmium] which affects the expression of CEACAM1 mRNA (PMID 37236586)
- [Cadmium Chloride results in increased abundance of Cadmium] which results in decreased expression of CEACAM1 mRNA (PMID 37236586)
- [Cadmium Chloride results in increased abundance of Cadmium] which results in increased expression of CEACAM1 mRNA (PMID 28111341)
- [Cadmium Chloride results in increased abundance of Cadmium] which results in increased expression of CEACAM11 mRNA (PMID 37325564)
- [Cadmium Chloride results in increased abundance of Cadmium] which results in increased expression of CEACAM13 mRNA (PMID 37325564)
- [Cadmium Chloride results in increased abundance of Cadmium] which results in increased expression of CEBPA mRNA (PMID 29939372, 37236586)
- [MT1 gene mutant form results in increased susceptibility to Cadmium Chloride] which results in decreased expression of CEBPA mRNA (PMID 23921151)
- [MT2 gene mutant form results in increased susceptibility to Cadmium Chloride] which results in decreased expression of CEBPA mRNA (PMID 23921151)
- [Cadmium Chloride results in increased abundance of Cadmium] which results in decreased expression of CEBPG mRNA (PMID 28111341)
- [Cadmium Chloride results in increased abundance of Cadmium] which results in increased expression of CEBPZ mRNA (PMID 37236586)
- [Cadmium Chloride results in increased abundance of Cadmium] which results in decreased expression of CEL mRNA (PMID 37236586)
- [Cadmium Chloride results in increased abundance of Cadmium] which results in decreased expression of CELA2A mRNA (PMID 37236586)
- [Cadmium Chloride results in increased abundance of Cadmium] which results in decreased expression of CELF2 mRNA (PMID 37236586)
- [Cadmium Chloride results in increased abundance of Cadmium] which affects the expression of CELF3 mRNA (PMID 28111341)
- [Cadmium Chloride results in increased abundance of Cadmium] which results in increased expression of CELSR1 mRNA (PMID 37325564)
- [Cadmium Chloride results in increased abundance of Cadmium] which results in decreased expression of CENATAC mRNA (PMID 37236586)
- [Cadmium Chloride results in increased abundance of Cadmium] which results in increased expression of CENPC1 mRNA (PMID 37236586)
- [Cadmium Chloride results in increased abundance of Cadmium] which results in decreased expression of CEP135 mRNA (PMID 37236586)
- [Cadmium Chloride results in increased abundance of Cadmium] which results in decreased expression of CEP20 mRNA (PMID 37236586)
- [Cadmium Chloride results in increased abundance of Cadmium] which results in increased expression of CEP250 mRNA (PMID 37236586)
- [Cadmium Chloride results in increased abundance of Cadmium] which results in decreased expression of CEP290 mRNA (PMID 37236586)
- [Cadmium Chloride results in increased abundance of Cadmium] which results in increased expression of CEP41 mRNA (PMID 37236586)
- [Cadmium Chloride results in increased abundance of Cadmium] which results in decreased expression of CEP63 mRNA (PMID 37236586)
- [Cadmium Chloride results in increased abundance of Cadmium] which results in increased expression of CEP76 mRNA (PMID 37325564)
- [Cadmium Chloride results in increased abundance of Cadmium] which results in increased expression of CEP78 mRNA (PMID 37236586)
- [Cadmium Chloride results in increased abundance of Cadmium] which results in decreased expression of CEP83 mRNA (PMID 37236586)
- [Cadmium Chloride results in increased abundance of Cadmium] which results in increased expression of CEP83OS mRNA (PMID 37236586)
- [Cadmium Chloride results in increased abundance of Cadmium] which results in increased expression of CEP85 mRNA (PMID 37236586)
- [Cadmium Chloride results in increased abundance of Cadmium] which results in decreased expression of CEP97 mRNA (PMID 37236586)
- [Cadmium Chloride results in increased abundance of Cadmium] which results in decreased expression of CERKL mRNA (PMID 37236586)
- [Cadmium Chloride results in increased abundance of Cadmium] which results in increased expression of CERS5 mRNA (PMID 37236586)
- [Cadmium Chloride results in increased abundance of Cadmium] which results in increased expression of CERS6 mRNA (PMID 37236586)
- [Cadmium Chloride results in increased abundance of Cadmium] which results in increased expression of CES1F mRNA (PMID 37236586)
- [Cadmium Chloride results in increased abundance of Cadmium] which results in increased expression of CES2E mRNA (PMID 37236586)
- [Cadmium Chloride results in increased abundance of Cadmium] which results in increased expression of CETN2 mRNA (PMID 37236586)
- [Cadmium Chloride results in increased abundance of Cadmium] which results in increased expression of CFAP141 mRNA (PMID 28111341)
- [Cadmium Chloride results in increased abundance of Cadmium] which results in decreased expression of CFAP43 mRNA (PMID 37325564)
- [Cadmium Chloride results in increased abundance of Cadmium] which results in increased expression of CFAP54 mRNA (PMID 37236586)
- [Cadmium Chloride results in increased abundance of Cadmium] which results in decreased expression of CFAP74 mRNA (PMID 37325564)
- [Cadmium Chloride results in increased abundance of Cadmium] which results in increased expression of CFAP97 mRNA (PMID 37236586)
- [Tetradecanoylphorbol Acetate co-treated with [Cadmium Chloride results in increased abundance of Cadmium]] affects the expression of CFH mRNA (PMID 31904401)
- [Cadmium Chloride results in increased abundance of Cadmium] which results in decreased expression of CFL2 mRNA (PMID 37236586)
- RU.521 inhibits the reaction [Cadmium Chloride results in increased expression of CGAS protein] (PMID 39587603)
- [Cadmium Chloride results in increased abundance of Cadmium] which results in decreased expression of CGN mRNA (PMID 37325564)
- [Cadmium Chloride results in increased abundance of Cadmium] which results in increased expression of CGN mRNA (PMID 37236586)
- [Cadmium Chloride results in increased abundance of Cadmium] which results in increased expression of CHAC2 mRNA (PMID 37236586)
- [Cadmium Chloride results in increased abundance of Cadmium] which results in increased expression of CHAD mRNA (PMID 37236586)
- [Cadmium Chloride results in decreased activity of CHRM1 protein] which results in decreased expression of CHAT protein (PMID 27377441)
- CHRM1 mRNA inhibits the reaction [Cadmium Chloride results in decreased expression of CHAT protein] (PMID 27377441)
- [Tetradecanoylphorbol Acetate co-treated with [Cadmium Chloride results in increased abundance of Cadmium]] affects the expression of CHAT mRNA (PMID 31904401)
- [Cadmium Chloride results in increased abundance of Cadmium] which results in increased expression of CHCHD1 mRNA (PMID 37236586)
- [Cadmium Chloride results in increased abundance of Cadmium] which results in increased expression of CHCHD10 mRNA (PMID 37236586)
- [Cadmium Chloride results in increased abundance of Cadmium] which results in decreased expression of CHD1 mRNA (PMID 37236586)
- [Cadmium Chloride results in increased abundance of Cadmium] which results in decreased expression of CHD3 mRNA (PMID 37325564)
